Phagosome in Rhodotorula toruloides
Subsystem of rhto, a genome-scale metabolic model of Rhodotorula toruloides. It holds 18 reactions and 3 genes.

- ATP [cytoplasm] + H+ [cytoplasm] + H2O [cytoplasm] => ADP [cytoplasm] + 2 H+ [Golgi] + phosphate [cytoplasm]. V-ATPase, Golgi (EC 3.1.-.-, 3.6.3.14), no gene assigned. Modeling reaction required for intercellular transport, gene unknown
- ATP [cytoplasm] + H+ [cytoplasm] + H2O [cytoplasm] => ADP [cytoplasm] + 2 H+ [vacuole] + phosphate [cytoplasm]. V-ATPase, vacuole (EC 3.1.-.-, 3.6.3.14), no gene assigned. Modeling reaction required for intercellular transport, gene unknown
- 1-phosphatidyl-1D-myo-inositol (1-16:0, 2-16:1) + ATP => H+ + ADP + 1-phosphatidyl-1D-myo-inositol 3-phosphate (1-16:0, 2-16:1) in the vacuolar membrane. phosphatidylinositol 3-kinase (1-16:0, 2-16:1), vacuolar membrane (EC 2.7.1.137, 2.7.11.1), encoded by RHTO_00351 and RHTO_02082. Included by getModelFromHomology
- ATP + 1-phosphatidyl-1D-myo-inositol 3-phosphate (1-16:0, 2-16:1) => H+ + ADP + 1-phosphatidyl-1D-myo-inositol 3,5-bisphosphate (1-16:0, 2-16:1) in the vacuolar membrane. PI 3-P 5-kinase (1-16:0, 2-16:1), vacuolar membrane (EC 2.7.1.150), encoded by RHTO_03528. Included by getModelFromHomology
- ATP + 1-phosphatidyl-1D-myo-inositol (1-16:1, 2-16:1) => H+ + ADP + 1-phosphatidyl-1D-myo-inositol 3-phosphate (1-16:1, 2-16:1) in the vacuolar membrane. phosphatidylinositol 3-kinase (1-16:1, 2-16:1), vacuolar membrane (EC 2.7.1.137, 2.7.11.1), encoded by RHTO_00351 and RHTO_02082. Included by getModelFromHomology
- ATP + 1-phosphatidyl-1D-myo-inositol 3-phosphate (1-16:1, 2-16:1) => H+ + ADP + 1-phosphatidyl-1D-myo-inositol 3,5-bisphosphate (1-16:1, 2-16:1) in the vacuolar membrane. PI 3-P 5-kinase (1-16:1, 2-16:1), vacuolar membrane (EC 2.7.1.150), encoded by RHTO_03528. Included by getModelFromHomology
- ATP + 1-phosphatidyl-1D-myo-inositol (1-18:0, 2-16:1) => H+ + ADP + 1-phosphatidyl-1D-myo-inositol 3-phosphate (1-18:0, 2-16:1) in the vacuolar membrane. phosphatidylinositol 3-kinase (1-18:0, 2-16:1), vacuolar membrane (EC 2.7.1.137, 2.7.11.1), encoded by RHTO_00351 and RHTO_02082. Included by getModelFromHomology
- ATP + 1-phosphatidyl-1D-myo-inositol 3-phosphate (1-18:0, 2-16:1) => H+ + ADP + 1-phosphatidyl-1D-myo-inositol 3,5-bisphosphate (1-18:0, 2-16:1) in the vacuolar membrane. PI 3-P 5-kinase (1-18:0, 2-16:1), vacuolar membrane (EC 2.7.1.150), encoded by RHTO_03528. Included by getModelFromHomology
- ATP + 1-phosphatidyl-1D-myo-inositol (1-18:1, 2-16:1) => H+ + ADP + 1-phosphatidyl-1D-myo-inositol 3-phosphate (1-18:1, 2-16:1) in the vacuolar membrane. phosphatidylinositol 3-kinase (1-18:1, 2-16:1), vacuolar membrane (EC 2.7.1.137, 2.7.11.1), encoded by RHTO_00351 and RHTO_02082. Included by getModelFromHomology
- ATP + 1-phosphatidyl-1D-myo-inositol 3-phosphate (1-18:1, 2-16:1) => H+ + ADP + 1-phosphatidyl-1D-myo-inositol 3,5-bisphosphate (1-18:1, 2-16:1) in the vacuolar membrane. PI 3-P 5-kinase (1-18:1, 2-16:1), vacuolar membrane (EC 2.7.1.150), encoded by RHTO_03528. Included by getModelFromHomology
- ATP + 1-phosphatidyl-1D-myo-inositol (1-16:0, 2-18:1) => H+ + ADP + 1-phosphatidyl-1D-myo-inositol 3-phosphate (1-16:0, 2-18:1) in the vacuolar membrane. phosphatidylinositol 3-kinase (1-16:0, 2-18:1), vacuolar membrane (EC 2.7.1.137, 2.7.11.1), encoded by RHTO_00351 and RHTO_02082. Included by getModelFromHomology
- ATP + 1-phosphatidyl-1D-myo-inositol 3-phosphate (1-16:0, 2-18:1) => H+ + ADP + 1-phosphatidyl-1D-myo-inositol 3,5-bisphosphate (1-16:0, 2-18:1) in the vacuolar membrane. PI 3-P 5-kinase (1-16:0, 2-18:1), vacuolar membrane (EC 2.7.1.150), encoded by RHTO_03528. Included by getModelFromHomology
- ATP + 1-phosphatidyl-1D-myo-inositol (1-16:1, 2-18:1) => H+ + ADP + 1-phosphatidyl-1D-myo-inositol 3-phosphate (1-16:1, 2-18:1) in the vacuolar membrane. phosphatidylinositol 3-kinase (1-16:1, 2-18:1), vacuolar membrane (EC 2.7.1.137, 2.7.11.1), encoded by RHTO_00351 and RHTO_02082. Included by getModelFromHomology
- ATP + 1-phosphatidyl-1D-myo-inositol 3-phosphate (1-16:1, 2-18:1) => H+ + ADP + 1-phosphatidyl-1D-myo-inositol 3,5-bisphosphate (1-16:1, 2-18:1) in the vacuolar membrane. PI 3-P 5-kinase (1-16:1, 2-18:1), vacuolar membrane (EC 2.7.1.150), encoded by RHTO_03528. Included by getModelFromHomology
- ATP + 1-phosphatidyl-1D-myo-inositol (1-18:0, 2-18:1) => H+ + ADP + 1-phosphatidyl-1D-myo-inositol 3-phosphate (1-18:0, 2-18:1) in the vacuolar membrane. phosphatidylinositol 3-kinase (1-18:0, 2-18:1), vacuolar membrane (EC 2.7.1.137, 2.7.11.1), encoded by RHTO_00351 and RHTO_02082. Included by getModelFromHomology
- ATP + 1-phosphatidyl-1D-myo-inositol 3-phosphate (1-18:0, 2-18:1) => H+ + ADP + 1-phosphatidyl-1D-myo-inositol 3,5-bisphosphate (1-18:0, 2-18:1) in the vacuolar membrane. PI 3-P 5-kinase (1-18:0, 2-18:1), vacuolar membrane (EC 2.7.1.150), encoded by RHTO_03528. Included by getModelFromHomology
- ATP + 1-phosphatidyl-1D-myo-inositol (1-18:1, 2-18:1) => H+ + ADP + 1-phosphatidyl-1D-myo-inositol 3-phosphate (1-18:1, 2-18:1) in the vacuolar membrane. phosphatidylinositol 3-kinase (1-18:1, 2-18:1), vacuolar membrane (EC 2.7.1.137, 2.7.11.1), encoded by RHTO_00351 and RHTO_02082. Included by getModelFromHomology
- ATP + 1-phosphatidyl-1D-myo-inositol 3-phosphate (1-18:1, 2-18:1) => H+ + ADP + 1-phosphatidyl-1D-myo-inositol 3,5-bisphosphate (1-18:1, 2-18:1) in the vacuolar membrane. PI 3-P 5-kinase (1-18:1, 2-18:1), vacuolar membrane (EC 2.7.1.150), encoded by RHTO_03528. Included by getModelFromHomology

Genes: RHTO_00351, RHTO_02082, RHTO_03528